MFS transporter, OFA family, oxalate/formate antiporter
KEGG ortholog K08177
Symbol: oxlT

[Pathways]
  Two-component system (map02020)

[Functional classification]
  KEGG Orthology (KO) > Brite Hierarchies > Protein families: signaling and cellular processes > Transporters
  Transporters > Major facilitator superfamily (MFS) > Organic acid transporters > Oxalate:formate antiporter (OFA) family

[Genes in model organisms]
  Escherichia coli K-12 MG1655: yhjX

[Cross-references]
  COG: COG0477
  TC: 2.A.1.11

[References]
  Abe K et al. Cloning, sequencing, and expression in escherichia coli of OxlT, the oxalate:formate exchange protein of Oxalobacter formigenes. J Biol Chem 271:6789-93 (1996) PMID:8636101
